Chromium
Platichthys flesus, Comparative Toxicogenomics Database, MeSH D002857

Interactions in context:
- [Zinc co-treated with Copper co-treated with Lead co-treated with Chromium co-treated with Polychlorinated Biphenyls co-treated with DDT] affects the activity of CAT protein (PMID 15642630)
- [Zinc co-treated with Copper co-treated with Lead co-treated with Chromium co-treated with Polychlorinated Biphenyls co-treated with DDT] affects the activity of SOD1 protein (PMID 15642630)
- [Zinc co-treated with Copper co-treated with Lead co-treated with Chromium co-treated with Polychlorinated Biphenyls co-treated with DDT] affects the activity of SOD2 protein (PMID 15642630)
